Ligand: KLK6
Organism: Homo sapiens
Protein name: Kallikrein-6

Receptors in cell-cell communication lists:
1. F2R (Proteinase-activated receptor 1): listed by CellChatDB v2; KLK signalling; secreted signaling; PMID 35102281
2. F2RL1 (Proteinase-activated receptor 2): listed by CellChatDB v2; KLK signalling; secreted signaling; PMID 35102281